HisR - Listeriaceae
Listeriaceae, RegPrecise 3

Biological process: Histidine biosynthesis
Effector: Histidine
Regulator family: TrpR
Regulator type: Transcription factor
Regulation mode: repressor
Genomes: Listeria monocytogenes EGD-e (10 genes); Listeria innocua Clip11262 (10 genes); Listeria welshimeri serovar 6b str. SLCC5334 (10 genes); Listeria seeligeri serovar 1/2b str. SLCC3954 (10 genes)
Most common sites: CATATTAGCACGTTAAAGCG, CGCTTTAACGTGCTAATATG, CACTTTAACGTGCTAATATG, CATATTAGCACGTTAAAGTG, TGCTTTAACGTGCTAATATG, CATATTAGCACGTTAAAGCA

Regulated gene orthologs, most conserved first:
- hisJ (Histidinol-phosphatase (EC 3.1.3.15)): 4 of 4 genomes (lmo0570, lin0579, lwe0536, lse_0478)
- hisZ (ATP phosphoribosyltransferase regulatory subunit (EC 2.4.2.17)): 4 of 4 genomes (lmo0569, lin0578, lwe0535, lse_0477)
- hisG (ATP phosphoribosyltransferase catalytic subunit (EC 2.4.2.17)): 4 of 4 genomes (lmo0568, lin0577, lwe0534, lse_0476)
- hisD (Histidinol dehydrogenase (EC 1.1.1.23)): 4 of 4 genomes (lmo0567, lin0576, lwe0533, lse_0475)
- hisB (Imidazoleglycerol-phosphate dehydratase (EC 4.2.1.19)): 4 of 4 genomes (lmo0566, lin0575, lwe0532, lse_0474)
- hisH (Imidazole glycerol phosphate synthase amidotransferase subunit (EC 2.4.2.-)): 4 of 4 genomes (lmo0565, lin0574, lwe0531, lse_0473)
- hisA (Phosphoribosylformimino-5-aminoimidazole carboxamide ribotide isomerase (EC 5.3.1.16)): 4 of 4 genomes (lmo0564, lin0573, lwe0530, lse_0472)
- hisF (Imidazole glycerol phosphate synthase cyclase subunit (EC 4.1.3.-)): 4 of 4 genomes (lmo0563, lin0572, lwe0529, lse_0471)
- hisI (Phosphoribosyl-AMP cyclohydrolase (EC 3.5.4.19)): 4 of 4 genomes (lmo0562, lin0571, lwe0528, lse_0470)
- hisE (Phosphoribosyl-ATP pyrophosphatase (EC 3.6.1.31)): 4 of 4 genomes (lmo0561, lin0570, lwe0527, lse_0469)
